# steroid,NADPH-hemoprotein reductase:oxygen oxidoreductase (21-hydroxylating)
KEGG reaction R02130

Equation:
Steroid + [Reduced NADPH---hemoprotein reductase] + Oxygen <=> 21-Hydroxysteroid + [Oxidized NADPH---hemoprotein reductase] + H2O

Compounds:
  H2O (C00001, H2O)
  Oxygen (C00007, O2)
  Steroid (C00377)
  21-Hydroxysteroid (C02506)
  [Reduced NADPH---hemoprotein reductase] (C03024)
  [Oxidized NADPH---hemoprotein reductase] (C03161)

Enzymes:
  1.14.99.11 estradiol 6beta-monooxygenase (EC 1.14.14.16)

Comment:
  Enzyme

Cross-references:
  RHEA: 65615
